MNXR167909: reaction in the MetaNetX namespace

Reaction: (9Z)-octadecenoate (MNXM1364393) + 1-(9Z-octadecenoyl)-glycerol (MNXM1370565) + H(+) (MNXM1) = 1,2-di-(9Z-octadecenoyl)-glycerol (MNXM5401) + H2O (WATER)
Mass and charge balanced.
Compounds:
- (9Z)-octadecenoate (MNXM1364393; chebi:30823), C18H33O2, charge -1, SMILES CCCCCCCC/C=C\CCCCCCCC(=O)[O-]
- 1-(9Z-octadecenoyl)-glycerol (MNXM1370565; chebi:75342), C21H40O4, charge 0, SMILES CCCCCCCC/C=C\CCCCCCCC(=O)OCC(O)CO
- H(+) (MNXM1; mnx:PROTON), H, charge 1, SMILES [H+]
- 1,2-di-(9Z-octadecenoyl)-glycerol (MNXM5401; chebi:52323), C39H72O5, charge 0, SMILES CCCCCCCC/C=C\CCCCCCCC(=O)OCC(CO)OC(=O)CCCCCCC/C=C\CCCCCCCC
- H2O (WATER; mnx:WATER), H2O, charge 0, SMILES [H]O[H]

The same reaction in each source database:
- Rhea 40967: 1,2-di-(9Z-octadecenoyl)-glycerol + H2O = 1-(9Z-octadecenoyl)-glycerol + (9Z)-octadecenoate + H(+)
